A KEGG BRITE hierarchy (part 1 of 34)

## 1. Oxidoreductase reactions
1.1 Acting on the CH-OH group of donors
  1.1.1 With NAD+ or NADP+ as acceptor
    1.1.1.1
      R00623 Primary alcohol + NAD+  Aldehyde + NADH + H+
      R00624 Secondary alcohol + NAD+  Ketone + NADH + H+
      R00754 Ethanol + NAD+  Acetaldehyde + NADH + H+
      R02124 Retinol + NAD+  Retinal + NADH + H+
      R02246 (R)-Mevalonate + NAD+  Mevaldate + NADH + H+
      R02878 1-Octanol + NAD+  Octanal + NADH + H+
      R04805 3alpha,7alpha,26-Trihydroxy-5beta-cholestane + NAD+  3alpha,7alpha-Dihydroxy-5beta-cholestan-26-al + NADH + H+
      R04880 3,4-Dihydroxyphenylethyleneglycol + NAD+  3,4-Dihydroxymandelaldehyde + NADH + H+
      R05233 trans-3-Chloro-2-propene-1-ol + NAD+  trans-3-Chloroallyl aldehyde + NADH + H+
      R05234 cis-3-Chloro-2-propene-1-ol + NAD+  cis-3-Chloroallyl aldehyde + NADH + H+
      R06917 1-Hydroxymethylnaphthalene + NAD+  1-Naphthaldehyde + NADH + H+
      R06927 (2-Naphthyl)methanol + NAD+  2-Naphthaldehyde + NADH + H+
      R07105 Chloral hydrate + NADH + H+  Trichloroethanol + NAD+ + H2O
      R08281 Aldophosphamide + NADH + H+  Alcophosphamide + NAD+
      R08306 2-Phenyl-1,3-propanediol monocarbamate + NAD+  3-Carbamoyl-2-phenylpropionaldehyde + NADH + H+
      R08310 4-Hydroxy-5-phenyltetrahydro-1,3-oxazin-2-one + NAD+  5-Phenyl-1,3-oxazinane-2,4-dione + NADH + H+
      R08557 Choline + NAD+  Betaine aldehyde + NADH + H+
      R08558 Choline + NADP+  Betaine aldehyde + NADPH + H+
      R10783 3-Hexenal + NADH + H+  3-Hexenol + NAD+
    1.1.1.2
      R07328 Alcohol + NADP+  Aldehyde + NADPH + H+
      R00625 Primary alcohol + NADP+  Aldehyde + NADPH + H+
      R00746 Ethanol + NADP+  Acetaldehyde + NADPH + H+
      R01041 Glycerol + NADP+  D-Glyceraldehyde + NADPH + H+
      R01481 L-Gulonate + NADP+  D-Glucuronate + NADPH + H+
      R02247 (R)-Mevalonate + NADP+  Mevaldate + NADPH + H+
      R05231 6-Hydroxyhexanoic acid + NADP+  Adipate semialdehyde + NADPH + H+
    1.1.1.3
      R01773 L-Homoserine + NAD+  L-Aspartate 4-semialdehyde + NADH + H+
      R01775 L-Homoserine + NADP+  L-Aspartate 4-semialdehyde + NADPH + H+
    1.1.1.4
      R02946 (R,R)-Butane-2,3-diol + NAD+  (R)-Acetoin + NADH + H+
    1.1.1.6
      R01034 Glycerol + NAD+  Glycerone + NADH + H+
      R10715 (S)-Lactaldehyde + NAD+  Methylglyoxal + NADH + H+
      R10717 Propane-1,2-diol + NAD+  Hydroxyacetone + NADH + H+
    1.1.1.7
      R04236 Propane-1,2-diol 1-phosphate + NAD+  Hydroxyacetone phosphate + NADH + H+
    1.1.1.8
      R00842 sn-Glycerol 3-phosphate + NAD+  Glycerone phosphate + NADH + H+
    1.1.1.9
      R01896 Xylitol + NAD+  D-Xylulose + NADH + H+
    1.1.1.10
      R01904 Xylitol + NADP+  L-Xylulose + NADPH + H+
    1.1.1.11
      R05604 D-Arabitol + NAD+  D-Xylulose + NADH + H+
      R00868 Mannitol + NAD+  D-Fructose + NADH + H+
    1.1.1.12
      R01903 L-Arabitol + NAD+  L-Xylulose + NADH + H+
    1.1.1.13
      R02441 L-Arabitol + NAD+  L-Ribulose + NADH + H+
    1.1.1.14
      R07145 L-Iditol + NAD+  L-Sorbose + NADH + H+
      R00875 D-Sorbitol + NAD+  D-Fructose + NADH + H+
      R01896 Xylitol + NAD+  D-Xylulose + NADH + H+
    1.1.1.15
      R02896 D-Iditol + NAD+  D-Sorbose + NADH + H+
      R00875 D-Sorbitol + NAD+  D-Fructose + NADH + H+
      R05831 Xylitol + NAD+  L-Xylulose + NADH + H+
      R08536 L-Glucitol + NAD+  L-Fructose + NADH + H+
    1.1.1.16
      R02928 Galactitol + NAD+  D-Tagatose + NADH + H+
    1.1.1.17
      R00758 D-Mannitol 1-phosphate + NAD+  D-Fructose 6-phosphate + NADH + H+
      R02703 D-Mannitol 1-phosphate + NAD+  beta-D-Fructose 6-phosphate + NADH + H+
    1.1.1.18
      R01183 myo-Inositol + NAD+  2,4,6/3,5-Pentahydroxycyclohexanone + NADH + H+
    1.1.1.19
      R01481 L-Gulonate + NADP+  D-Glucuronate + NADPH + H+
    1.1.1.20
      R03183 L-Gulono-1,4-lactone + NADP+  D-Glucuronolactone + NADPH + H+
    1.1.1.21
      R02819 Alditol + NAD+  Aldose + NADH + H+
      R02820 Alditol + NADP+  Aldose + NADPH + H+
      R01036 Glycerol + NAD+  D-Glyceraldehyde + NADH + H+
      R01041 Glycerol + NADP+  D-Glyceraldehyde + NADPH + H+
      R01093 D-Galactose + NADH + H+  Galactitol + NAD+
      R01095 D-Galactose + NADPH + H+  Galactitol + NADP+
      R01431 Xylitol + NADP+  D-Xylose + NADPH + H+
      R01758 L-Arabitol + NAD+  L-Arabinose + NADH + H+
      R01759 L-Arabitol + NADP+  L-Arabinose + NADPH + H+
      R01787 D-Sorbitol + NADP+  alpha-D-Glucose + NADPH + H+
      R02531 Lactaldehyde + NAD+  Methylglyoxal + NADH + H+
      R02577 Propane-1,2-diol + NADP+  Lactaldehyde + NADPH + H+
      R04285 6-Lactoyl-5,6,7,8-tetrahydropterin + NADP+  6-Pyruvoyltetrahydropterin + NADPH + H+
      R11764 Tetrahydrobiopterin + NADP+  6-(1'-Hydroxy-2'-oxopropyl)-tetrahydropterin + NADPH + H+
    1.1.1.22
      R00286 UDP-glucose + H2O + 2 NAD+  UDP-glucuronate + 2 NADH + 2 H+
    1.1.1.23
      R01158 L-Histidinol + 2 NAD+ + H2O  L-Histidine + 2 NADH + 2 H+
      R01163 L-Histidinal + H2O + NAD+  L-Histidine + NADH + H+
      R03012 L-Histidinol + NAD+  L-Histidinal + NADH + H+
    1.1.1.24
      R01872 Quinate + NAD+  3-Dehydroquinate + NADH + H+
      R06847 Shikimate + NAD+  3-Dehydroshikimate + NADH + H+
    1.1.1.25
      R02413 Shikimate + NADP+  3-Dehydroshikimate + NADPH + H+
      R12885 3-Dehydroshikimate + NADP+  3,5-Dehydroshikimate + NADPH + H+
    1.1.1.26
      R00717 Glycolate + NAD+  Glyoxylate + NADH + H+
      R01388 D-Glycerate + NAD+  Hydroxypyruvate + NADH + H+
    1.1.1.27
      R00703 (S)-Lactate + NAD+  Pyruvate + NADH + H+
      R01000 2-Hydroxybutanoic acid + NAD+  2-Oxobutanoate + NADH + H+
      R03104 3-Mercaptolactate + NAD+  Mercaptopyruvate + NADH + H+
    1.1.1.28
      R00704 (R)-Lactate + NAD+  Pyruvate + NADH + H+
    1.1.1.29
      R01388 D-Glycerate + NAD+  Hydroxypyruvate + NADH + H+
      R00717 Glycolate + NAD+  Glyoxylate + NADH + H+
    1.1.1.30
      R01361 (R)-3-Hydroxybutanoate + NAD+  Acetoacetate + NADH + H+
    1.1.1.31
      R02047 3-Hydroxy-2-methylpropanoate + NAD+  2-Methyl-3-oxopropanoate + NADH + H+
      R05066 (S)-3-Hydroxyisobutyrate + NAD+  (S)-Methylmalonate semialdehyde + NADH + H+
    1.1.1.34
      R02082 (R)-Mevalonate + CoA + 2 NADP+  (S)-3-Hydroxy-3-methylglutaryl-CoA + 2 NADPH + 2 H+
    1.1.1.35
      R01778 (3S)-3-Hydroxyacyl-CoA + NAD+  3-Oxoacyl-CoA + NADH + H+
      R01975 (S)-3-Hydroxybutanoyl-CoA + NAD+  Acetoacetyl-CoA + NADH + H+
      R04203 (2S,3S)-3-Hydroxy-2-methylbutanoyl-CoA + NAD+  2-Methylacetoacetyl-CoA + NADH + H+
      R04737 (S)-3-Hydroxyhexadecanoyl-CoA + NAD+  3-Oxopalmitoyl-CoA + NADH + H+
      R04739 (S)-3-Hydroxytetradecanoyl-CoA + NAD+  3-Oxotetradecanoyl-CoA + NADH
      R04741 (S)-3-Hydroxydodecanoyl-CoA + NAD+  3-Oxododecanoyl-CoA + NADH + H+
      R04743 (S)-Hydroxydecanoyl-CoA + NAD+  3-Oxodecanoyl-CoA + NADH + H+
      R04745 (S)-3-Hydroxyoctanoyl-CoA + NAD+  3-Oxooctanoyl-CoA + NADH + H+
      R04748 (S)-Hydroxyhexanoyl-CoA + NAD+  3-Oxohexanoyl-CoA + NADH + H+
      R05305 3-Hydroxypimeloyl-CoA + NAD+  3-Oxopimeloyl-CoA + NADH + H+
      R06941 (3S)-3-Hydroxyadipyl-CoA + NAD+  3-Oxoadipyl-CoA + NADH + H+
      R07890 3-Hydroxy-OPC8-CoA + NAD+  3-Oxo-OPC8-CoA + NADH + H+
      R07894 3-Hydroxy-OPC6-CoA + NAD+  3-Oxo-OPC6-CoA + NADH + H+
      R07898 3-Hydroxy-OPC4-CoA + NAD+  3-Oxo-OPC4-CoA + NADH + H+
      R08094 3-Hydroxy-5-methylhex-4-enoyl-CoA + NAD+  5-Methyl-3-oxo-4-hexenoyl-CoA + NADH + H+
    1.1.1.36
      R01779 (3R)-3-Hydroxyacyl-CoA + NADP+  3-Oxoacyl-CoA + NADPH + H+
      R01977 (R)-3-Hydroxybutanoyl-CoA + NADP+  Acetoacetyl-CoA + NADPH + H+
    1.1.1.37
      R00342 (S)-Malate + NAD+  Oxaloacetate + NADH + H+
      R03431 3-(3,5-Diiodo-4-hydroxyphenyl)lactate + NAD+  3,5-Diiodo-4-hydroxyphenylpyruvate + NADH + H+
      R07136 (2R)-3-Sulfolactate + NAD+  3-Sulfopyruvate + NADH + H+
    1.1.1.38
      R00214 (S)-Malate + NAD+  Pyruvate + CO2 + NADH + H+
      R00217 Oxaloacetate  Pyruvate + CO2
    1.1.1.39
      R00214 (S)-Malate + NAD+  Pyruvate + CO2 + NADH + H+
    1.1.1.40
      R00216 (S)-Malate + NADP+  Pyruvate + CO2 + NADPH + H+
      R00217 Oxaloacetate  Pyruvate + CO2
    1.1.1.41
      R00709 Isocitrate + NAD+  2-Oxoglutarate + CO2 + NADH + H+
    1.1.1.42
      R00267 Isocitrate + NADP+  2-Oxoglutarate + CO2 + NADPH + H+
      R00268 Oxalosuccinate  2-Oxoglutarate + CO2
      R01899 Isocitrate + NADP+  Oxalosuccinate + NADPH + H+
    1.1.1.43
      R02032 6-Phospho-D-gluconate + NAD+  6-Phospho-2-dehydro-D-gluconate + NADH + H+
      R02034 6-Phospho-D-gluconate + NADP+  6-Phospho-2-dehydro-D-gluconate + NADPH + H+
    1.1.1.44
      R01528 6-Phospho-D-gluconate + NADP+  D-Ribulose 5-phosphate + CO2 + NADPH + H+
    1.1.1.45
      R02640 L-Gulonate + NAD+  3-Dehydro-L-gulonate + NADH + H+
    1.1.1.46
      R01757 L-Arabinose + NAD+  L-Arabinono-1,4-lactone + NADH + H+
    1.1.1.47
      R01520 beta-D-Glucose + NAD+  D-Glucono-1,5-lactone + NADH + H+
      R01521 beta-D-Glucose + NADP+  D-Glucono-1,5-lactone + NADPH + H+
    1.1.1.48
      R01094 D-Galactose + NAD+  D-Galactono-1,4-lactone + NADH + H+
      R01096 D-Galactose + NADP+  D-Galactono-1,5-lactone + NADPH + H+
      R01097 D-Galactose + NADP+  D-Galactono-1,4-lactone + NADPH + H+
      R08544 D-Galactose + NAD+  D-Galactono-1,5-lactone + NADH + H+
    1.1.1.49
      R00835 D-Glucose 6-phosphate + NADP+  D-Glucono-1,5-lactone 6-phosphate + NADPH + H+
      R02736 beta-D-Glucose 6-phosphate + NADP+  D-Glucono-1,5-lactone 6-phosphate + NADPH + H+
    1.1.1.50
      R10422 3alpha-Hydroxysteroid + NAD+  3-Oxosteroid + NADH + H+
      R10423 3alpha-Hydroxysteroid + NADP+  3-Oxosteroid + NADPH + H+
      R02476 Androsterone + NAD+  5alpha-Androstane-3,17-dione + NADH + H+
      R02477 Androsterone + NADP+  5alpha-Androstane-3,17-dione + NADPH + H+
      R04309 Etiocholanolone + NAD+  5beta-Androstane-3,17-dione + NADH + H+
      R04310 Etiocholanolone + NADP+  5beta-Androstane-3,17-dione + NADPH + H+
      R04818 3alpha,7alpha-Dihydroxy-5beta-cholestane + NAD+  7alpha-Hydroxy-5beta-cholestan-3-one + NADH + H+
      R04819 3alpha,7alpha-Dihydroxy-5beta-cholestane + NADP+  7alpha-Hydroxy-5beta-cholestan-3-one + NADPH + H+
      R04824 3alpha,7alpha,12alpha-Trihydroxy-5beta-cholestane + NAD+  7alpha,12alpha-Dihydroxy-5beta-cholestan-3-one + NADH + H+
      R04825 3alpha,7alpha,12alpha-Trihydroxy-5beta-cholestane + NADP+  7alpha,12alpha-Dihydroxy-5beta-cholestan-3-one + NADPH + H+
      R04829 Tetrahydrocortisone + NAD+  17alpha,21-Dihydroxy-5beta-pregnane-3,11,20-trione + NADH + H+
      R04830 Tetrahydrocortisone + NADP+  17alpha,21-Dihydroxy-5beta-pregnane-3,11,20-trione + NADPH + H+
      R04832 Urocortisol + NAD+  Dihydrocortisol + NADH + H+
      R04833 Urocortisol + NADP+  Dihydrocortisol + NADPH + H+
      R04835 3alpha,11beta,21-Trihydroxy-20-oxo-5beta-pregnan-18-al + NAD+  11beta,21-Dihydroxy-3,20-oxo-5beta-pregnan-18-al + NADH + H+
      R04836 3alpha,11beta,21-Trihydroxy-20-oxo-5beta-pregnan-18-al + NADP+  11beta,21-Dihydroxy-3,20-oxo-5beta-pregnan-18-al + NADPH + H+
      R04837 Tetrahydrocorticosterone + NAD+  11beta,21-Dihydroxy-5beta-pregnane-3,20-dione + NADH + H+
      R04838 Tetrahydrocorticosterone + NADP+  11beta,21-Dihydroxy-5beta-pregnane-3,20-dione + NADPH + H+
      R04842 3alpha,21-Dihydroxy-5beta-pregnane-11,20-dione + NAD+  21-Hydroxy-5beta-pregnane-3,11,20-trione + NADH + H+
      R04843 3alpha,21-Dihydroxy-5beta-pregnane-11,20-dione + NADP+  21-Hydroxy-5beta-pregnane-3,11,20-trione + NADPH + H+
      R04845 Pregnanolone + NAD+  5beta-Pregnane-3,20-dione + NADH + H+
      R04846 Pregnanolone + NADP+  5beta-Pregnane-3,20-dione + NADPH + H+
      R08963 Androstan-3alpha,17beta-diol + NADP+  Dihydrotestosterone + NADPH + H+
    1.1.1.51
      R01836 Testosterone + NAD+  Androstenedione + NADH + H+
      R01838 Testosterone + NADP+  Androstenedione + NADPH + H+
      R02352 Estradiol-17beta + NAD+  Estrone + NADH + H+
      R02353 Estradiol-17beta + NADP+  Estrone + NADPH + H+
      R03406 Androstenediol + NAD+  Dehydroepiandrosterone + NADH + H+
      R03407 Androstenediol + NADP+  Dehydroepiandrosterone + NADPH + H+
      R09956 Epiandrosterone + NAD+  5alpha-Androstane-3,17-dione + NADH + H+
      R09957 Dehydroepiandrosterone + NAD+  5-Androstene-3,17-dione + NADH + H+
      R13039 Androstan-3alpha,17beta-diol + NAD+  Androsterone + NADH + H+
      R13219 Androsterone + NADPH + H+  Androstan-3alpha,17beta-diol + NADP+
      R13220 5alpha-Androstane-3,17-dione + NADPH + H+  Dihydrotestosterone + NADP+
      R13221 5alpha-Androstane-3,17-dione + NADH + H+  Dihydrotestosterone + NAD+
    1.1.1.52
      R04139 Lithocholic acid + NAD+  3-Oxo-5beta-cholanate + NADH + H+
    1.1.1.53
      R04330 Androstan-3alpha,17beta-diol + NAD+  Dihydrotestosterone + NADH + H+
      R04831 Cortolone + NAD+  Tetrahydrocortisone + NADH + H+
      R04834 Cortol + NAD+  Urocortisol + NADH + H+
      R04844 3alpha,20alpha,21-Trihydroxy-5beta-pregnan-11-one + NAD+  3alpha,21-Dihydroxy-5beta-pregnane-11,20-dione + NADH + H+
      R04847 Pregnanediol + NAD+  Pregnanolone + NADH + H+
    1.1.1.54
      R03572 Allyl alcohol + NADP+  Acrolein + NADPH + H+
    1.1.1.55
      R02259 Propane-1,2-diol + NADP+  (S)-Lactaldehyde + NADPH + H+
    1.1.1.56
      R01895 Ribitol + NAD+  D-Ribulose + NADH + H+
    1.1.1.57
      R02454 D-Mannonate + NAD+  D-Fructuronate + NADH + H+
    1.1.1.58
      R02555 D-Altronate + NAD+  D-Tagaturonate + NADH + H+
    1.1.1.59
      R01608 3-Hydroxypropanoate + NAD+  3-Oxopropanoate + NADH + H+
    1.1.1.60
      R01745 D-Glycerate + NAD+  2-Hydroxy-3-oxopropanoate + NADH + H+
      R01747 D-Glycerate + NADP+  2-Hydroxy-3-oxopropanoate + NADPH + H+
    1.1.1.61
      R01644 4-Hydroxybutanoic acid + NAD+  Succinate semialdehyde + NADH + H+
    1.1.1.62
      R02352 Estradiol-17beta + NAD+  Estrone + NADH + H+
      R02353 Estradiol-17beta + NADP+  Estrone + NADPH + H+
      R04681 Estriol + NAD+  16alpha-Hydroxyestrone + NADH + H+
      R04682 Estriol + NADP+  16alpha-Hydroxyestrone + NADPH + H+
      R08945 11beta,17beta-Dihydroxy-4-androsten-3-one + NAD+  11beta-Hydroxyandrost-4-ene-3,17-dione + NADH + H+
      R08980 11beta,17beta-Dihydroxy-4-androsten-3-one + NADP+  11beta-Hydroxyandrost-4-ene-3,17-dione + NADPH + H+
    1.1.1.64
      R01838 Testosterone + NADP+  Androstenedione + NADPH + H+
      R13219 Androsterone + NADPH + H+  Androstan-3alpha,17beta-diol + NADP+
      R13220 5alpha-Androstane-3,17-dione + NADPH + H+  Dihydrotestosterone + NADP+
    1.1.1.65
      R01708 Pyridoxine + NADP+  Pyridoxal + NADPH + H+
    1.1.1.66
      R03886 10-Hydroxydecanoic acid + NAD+  10-Oxodecanoate + NADH + H+
    1.1.1.67
      R00868 Mannitol + NAD+  D-Fructose + NADH + H+
    1.1.1.69
      R01738 D-Gluconic acid + NAD+  5-Dehydro-D-gluconate + NADH + H+
      R01740 D-Gluconic acid + NADP+  5-Dehydro-D-gluconate + NADPH + H+
    1.1.1.71
      R07326 Alcohol + NAD+  Aldehyde + NADH + H+
      R07328 Alcohol + NADP+  Aldehyde + NADPH + H+
      R00623 Primary alcohol + NAD+  Aldehyde + NADH + H+
      R00625 Primary alcohol + NADP+  Aldehyde + NADPH + H+
      R00746 Ethanol + NADP+  Acetaldehyde + NADPH + H+
      R00754 Ethanol + NAD+  Acetaldehyde + NADH + H+
    1.1.1.72
      R01041 Glycerol + NADP+  D-Glyceraldehyde + NADPH + H+
      R01036 Glycerol + NAD+  D-Glyceraldehyde + NADH + H+
    1.1.1.73
      R02878 1-Octanol + NAD+  Octanal + NADH + H+
    1.1.1.75
      R03759 (R)-1-Aminopropan-2-ol + NAD+  Aminoacetone + NADH + H+
    1.1.1.76
      R03707 (S,S)-Butane-2,3-diol + NAD+  (S)-Acetoin + NADH + H+
    1.1.1.77
      R02258 (S)-Propane-1,2-diol + NAD+  (S)-Lactaldehyde + NADH + H+
      R03080 (R)-Propane-1,2-diol + NAD+  (R)-Lactaldehyde + NADH + H+
      R01781 Ethylene glycol + NAD+  Glycolaldehyde + NADH + H+
      R02257 Propane-1,2-diol + NAD+  (S)-Lactaldehyde + NADH + H+
    1.1.1.78
      R02527 (R)-Lactaldehyde + NAD+  Methylglyoxal + NADH + H+
    1.1.1.79
      R00465 Glycolate + NADP+  Glyoxylate + NADPH + H+
      R01392 D-Glycerate + NADP+  Hydroxypyruvate + NADPH + H+
      R02527 (R)-Lactaldehyde + NAD+  Methylglyoxal + NADH + H+
    1.1.1.80
      R01550 Acetone + NADPH + H+  Propan-2-ol + NADP+
    1.1.1.81
      R01388 D-Glycerate + NAD+  Hydroxypyruvate + NADH + H+
      R01392 D-Glycerate + NADP+  Hydroxypyruvate + NADPH + H+
    1.1.1.82
      R00343 (S)-Malate + NADP+  Oxaloacetate + NADPH + H+
    1.1.1.83
      R00215 (R)-Malate + NAD+  Pyruvate + CO2 + NADH + H+
    1.1.1.84
      R01211 (R)-3,3-Dimethylmalate + NAD+  3-Methyl-2-oxobutanoic acid + CO2 + NADH + H+
    1.1.1.85
      R01652 4-Methyl-2-oxopentanoate + CO2  (2S)-2-Isopropyl-3-oxosuccinate
      R04426 (2R,3S)-3-Isopropylmalate + NAD+  (2S)-2-Isopropyl-3-oxosuccinate + NADH + H+
      R10052 (2R,3S)-3-Isopropylmalate + NAD+  4-Methyl-2-oxopentanoate + CO2 + NADH + H+
      R00994 2-Oxobutanoate + CO2 + NADH + H+  D-erythro-3-Methylmalate + NAD+
    1.1.1.86
      R04439 (R)-2,3-Dihydroxy-3-methylbutanoate + NADP+  (S)-2-Acetolactate + NADPH + H+
      R03051 2-Acetolactate + NADPH + H+  2,3-Dihydroxy-3-methylbutanoate + NADP+
      R04440 (R)-2,3-Dihydroxy-3-methylbutanoate + NADP+  3-Hydroxy-3-methyl-2-oxobutanoic acid + NADPH + H+
      R05068 (R)-2,3-Dihydroxy-3-methylpentanoate + NADP+  (R)-3-Hydroxy-3-methyl-2-oxopentanoate + NADPH + H+
      R05069 (S)-2-Aceto-2-hydroxybutanoate  (R)-3-Hydroxy-3-methyl-2-oxopentanoate
      R05071 (S)-2-Acetolactate  3-Hydroxy-3-methyl-2-oxobutanoic acid
    1.1.1.87
      R01934 Homoisocitrate + NAD+  2-Oxoadipate + CO2 + NADH + H+
      R01936 Oxaloglutarate  2-Oxoadipate + CO2
      R04862 Homoisocitrate + NAD+  Oxaloglutarate + NADH + H+
    1.1.1.88
      R02081 (R)-Mevalonate + CoA + 2 NAD+  (S)-3-Hydroxy-3-methylglutaryl-CoA + 2 NADH + 2 H+
    1.1.1.90
      R01487 Aromatic primary alcohol + NAD+  Aromatic aldehyde + NADH + H+
      R01763 Benzyl alcohol + NAD+  Benzaldehyde + NADH + H+
      R02611 Phenylethyl alcohol + NAD+  Phenylacetaldehyde + NADH + H+
      R04304 4-Hydroxyphenylethanol + NAD+  4-Hydroxyphenylacetaldehyde + NADH + H+
      R05282 4-Methylbenzyl alcohol + NAD+  p-Tolualdehyde + NADH + H+
      R05347 3-Methylbenzyl alcohol + NAD+  3-Methylbenzaldehyde + NADH + H+
      R05348 2-Methylbenzyl alcohol + NAD+  2-Methylbenzaldehyde + NADH + H+
    1.1.1.91
      R01488 Aromatic primary alcohol + NADP+  Aromatic aldehyde + NADPH + H+
    1.1.1.92
      R01749 D-Glycerate + NAD+ + CO2  2-Hydroxy-3-oxosuccinate + NADH + H+
      R01750 D-Glycerate + NADP+ + CO2  2-Hydroxy-3-oxosuccinate + NADPH + H+
    1.1.1.93
      R02545 meso-Tartaric acid + NAD+  2-Hydroxy-3-oxosuccinate + NADH + H+
      R06180 (R,R)-Tartaric acid + NAD+  2-Hydroxy-3-oxosuccinate + NADH + H+
    1.1.1.94
      R00842 sn-Glycerol 3-phosphate + NAD+  Glycerone phosphate + NADH + H+
      R00844 sn-Glycerol 3-phosphate + NADP+  Glycerone phosphate + NADPH + H+
    1.1.1.95
      R01513 3-Phospho-D-glycerate + NAD+  3-Phosphonooxypyruvate + NADH + H+
      R08198 2-Hydroxyglutarate + NAD+  2-Oxoglutarate + NADH + H+
    1.1.1.97
      R04136 3-Hydroxybenzyl alcohol + NADP+  3-Hydroxybenzaldehyde + NADPH + H+
    1.1.1.98
      R03021 (R)-2-Hydroxystearate + NAD+  2-Oxooctadecanoic acid + NADH + H+
    1.1.1.99
      R03022 (S)-2-Hydroxystearate + NAD+  2-Oxooctadecanoic acid + NADH + H+
    1.1.1.100
      R02767 (3R)-3-Hydroxyacyl-[acyl-carrier protein] + NADP+  3-Oxoacyl-[acyl-carrier protein] + NADPH + H+
      R04533 (3R)-3-Hydroxybutanoyl-[acyl-carrier protein] + NADP+  Acetoacetyl-[acp] + NADPH + H+
      R04534 (3R)-3-Hydroxydecanoyl-[acyl-carrier protein] + NADP+  3-Oxodecanoyl-[acp] + NADPH
      R04536 (3R)-3-Hydroxyoctanoyl-[acyl-carrier protein] + NADP+  3-Oxooctanoyl-[acp] + NADPH + H+
      R04543 (3R)-3-Hydroxypalmitoyl-[acyl-carrier protein] + NADP+  3-Oxohexadecanoyl-[acp] + NADPH + H+
      R04566 (3R)-3-Hydroxytetradecanoyl-[acyl-carrier protein] + NADP+  3-Oxotetradecanoyl-[acp] + NADPH + H+
      R04953 (3R)-3-Hydroxyhexanoyl-[acyl-carrier protein] + NADP+  3-Oxohexanoyl-[acp] + NADPH + H+
      R04964 (3R)-3-Hydroxydodecanoyl-[acyl-carrier protein] + NADP+  3-Oxododecanoyl-[acp] + NADPH + H+
      R07763 3-Oxostearoyl-[acp] + NADPH + H+  (3R)-3-Hydroxyoctadecanoyl-[acyl-carrier protein] + NADP+
      R10116 3-Ketoglutaryl-[acp] methyl ester + NADPH + H+  3-Hydroxyglutaryl-[acp] methyl ester + NADP+
      R10120 3-Ketopimeloyl-[acp] methyl ester + NADPH + H+  3-Hydroxypimeloyl-[acp] methyl ester + NADP+
    1.1.1.101
      R03357 1-Palmitoylglycerol 3-phosphate + NADP+  Palmitoylglycerone phosphate + NADPH + H+
      R02756 1-Acyl-sn-glycerol 3-phosphate + NADP+  Acylglycerone phosphate + NADPH + H+
      R04360 1-Alkyl-sn-glycero-3-phosphate + NADP+  O-Alkylglycerone phosphate + NADPH + H+
    1.1.1.102
      R02978 Sphinganine + NADP+  3-Dehydrosphinganine + NADPH + H+
    1.1.1.103
      R01465 L-Threonine + NAD+  L-2-Amino-3-oxobutanoic acid + NADH + H+
    1.1.1.104
      R07146 cis-4-Hydroxy-L-proline + NAD+  4-Oxoproline + NADH + H+
    1.1.1.105
      R02124 Retinol + NAD+  Retinal + NADH + H+
    1.1.1.106
      R02471 (R)-Pantoate + NAD+  (R)-4-Dehydropantoate + NADH + H+
    1.1.1.107
      R01707 Pyridoxal + NAD+  4-Pyridoxolactone + NADH + H+
    1.1.1.108
      R02395 Carnitine + NAD+  3-Dehydrocarnitine + NADH + H+
    1.1.1.110
      R01370 Phenyllactate + NAD+  Phenylpyruvate + NADH + H+
      R03337 (R)-3-(4-Hydroxyphenyl)lactate + NAD+  3-(4-Hydroxyphenyl)pyruvate + NADH + H+
      R12256 (R)-(Indol-3-yl)lactate + NAD+  Indolepyruvate + NADH + H+
    1.1.1.111
      R04185 (S)-3-(Imidazol-5-yl)lactate + NAD+  Imidazol-5-yl-pyruvate + NADH + H+
      R04186 (S)-3-(Imidazol-5-yl)lactate + NADP+  Imidazol-5-yl-pyruvate + NADPH + H+
    1.1.1.112
      R03582 Indan-1-ol + NAD+  Indanone + NADH + H+
      R03583 Indan-1-ol + NADP+  Indanone + NADPH + H+
    1.1.1.113
      R03586 L-Xylose + NADP+  L-Xylono-1,4-lactone + NADPH + H+
    1.1.1.114
      R03577 D-Apiitol + NAD+  D-Apiose + NADH + H+
    1.1.1.115
      R01079 D-Ribose + NADP+ + H2O  D-Ribonate + NADPH + H+
    1.1.1.116
      R01574 D-Arabinose + NAD+  D-Arabinono-1,4-lactone + NADH + H+
    1.1.1.117
      R01574 D-Arabinose + NAD+  D-Arabinono-1,4-lactone + NADH + H+
      R01575 D-Arabinose + NADP+  D-Arabinono-1,4-lactone + NADPH + H+
    1.1.1.118
      R00300 D-Glucose + NAD+  D-Glucono-1,5-lactone + NADH + H+
    1.1.1.119
      R07147 D-Glucose + NADP+  D-Glucono-1,5-lactone + NADPH + H+
      R00301 D-Glucose + NADP+  D-Glucono-1,4-lactone + NADPH + H+
    1.1.1.120
      R01096 D-Galactose + NADP+  D-Galactono-1,5-lactone + NADPH + H+
      R01097 D-Galactose + NADP+  D-Galactono-1,4-lactone + NADPH + H+
    1.1.1.121
      R02847 D-Aldose + NAD+  D-Aldonolactone + NADH + H+
      R00300 D-Glucose + NAD+  D-Glucono-1,5-lactone + NADH + H+
      R01429 D-Xylose + NAD+  D-Xylonolactone + NADH + H+
      R08544 D-Galactose + NAD+  D-Galactono-1,5-lactone + NADH + H+
    1.1.1.122
      R07148 D-threo-Aldose + NAD+  D-threo-Aldono-1,5-lactone + NADH + H+
      R07675 L-Galactose + NAD+  L-Galactono-1,4-lactone + NADH + H+
      R08926 L-Fucose + NAD+  L-Fucono-1,5-lactone + NADH + H+
    1.1.1.123
      R01694 L-Sorbose + NADP+  5-Dehydro-D-fructose + NADPH + H+
    1.1.1.124
      R08651 D-Fructose + NADP+  5-Dehydro-D-fructose + NADPH + H+
      R00871 D-Fructose + NADP+  5-Dehydro-D-fructose + NADPH + H+
    1.1.1.125
      R04049 2-Deoxy-D-gluconate + NAD+  3-Dehydro-2-deoxy-D-gluconate + NADH + H+
      R01542 2-Dehydro-3-deoxy-D-gluconate + NAD+  (4S)-4,6-Dihydroxy-2,5-dioxohexanoate + NADH + H+
    1.1.1.126
      R01543 2-Dehydro-3-deoxy-D-gluconate + NADP+  (4S,5S)-4,5-Dihydroxy-2,6-dioxohexanoate + NADPH + H+
    1.1.1.127
      R01542 2-Dehydro-3-deoxy-D-gluconate + NAD+  (4S)-4,6-Dihydroxy-2,5-dioxohexanoate + NADH + H+
    1.1.1.129
      R03733 Threonate + NAD+  3-Dehydro-L-threonate + NADH + H+
    1.1.1.130
      R02637 3-Dehydro-L-gulonate + NAD+  (4R,5S)-4,5,6-Trihydroxy-2,3-dioxohexanoate + NADH + H+
      R02639 3-Dehydro-L-gulonate + NADP+  (4R,5S)-4,5,6-Trihydroxy-2,3-dioxohexanoate + NADPH + H+
    1.1.1.131
      R02455 D-Mannonate + NAD+  D-Mannuronate + NADH + H+
      R02456 D-Mannonate + NADP+  D-Mannuronate + NADPH + H+
    1.1.1.132
      R00880 GDP-mannose + H2O + 2 NAD+  GDP-D-mannuronate + 2 NADH + 2 H+
    1.1.1.133
      R02777 dTDP-L-rhamnose + NADP+  dTDP-4-dehydro-beta-L-rhamnose + NADPH + H+
    1.1.1.134
      R02776 dTDP-6-deoxy-beta-L-talose + NADP+  dTDP-4-dehydro-beta-L-rhamnose + NADPH + H+
    1.1.1.135
      R03396 GDP-6-deoxy-D-talose + NAD+  GDP-4-dehydro-6-deoxy-D-mannose + NADH + H+
      R03398 GDP-6-deoxy-D-talose + NADP+  GDP-4-dehydro-6-deoxy-D-mannose + NADPH + H+
    1.1.1.136
      R00421 UDP-N-acetyl-alpha-D-glucosamine + 2 NAD+ + H2O  UDP-N-acetyl-2-amino-2-deoxy-D-glucuronate + 2 NADH + 2 H+
    1.1.1.137
      R01524 D-Ribitol 5-phosphate + NAD+  D-Ribulose 5-phosphate + NADH + H+
      R01525 D-Ribitol 5-phosphate + NADP+  D-Ribulose 5-phosphate + NADPH + H+
    1.1.1.138
      R00870 Mannitol + NADP+  D-Fructose + NADPH + H+
    1.1.1.140
      R07133 Sorbitol 6-phosphate + NAD+  D-Fructose 6-phosphate + NADH + H+
      R05607 Sorbitol 6-phosphate + NAD+  beta-D-Fructose 6-phosphate + NADH + H+
    1.1.1.141
      R02580 Prostaglandin E2 + NAD+  (5Z,13E)-11alpha-Hydroxy-9,15-dioxoprost-5,13-dienoate + NADH + H+
      R02683 Prostaglandin F2alpha + NAD+  15-Keto-prostaglandin F2alpha + NADH + H+
    1.1.1.142
      R03498 D-Pinitol + NADP+  2D-5-O-Methyl-2,3,5/4,6-pentahydroxycyclohexanone + NADPH + H+
    1.1.1.143
      R03497 5-O-Methyl-myo-inositol + NAD+  2D-5-O-Methyl-2,3,5/4,6-pentahydroxycyclohexanone + NADH + H+
    1.1.1.144
      R03945 (-)-Perillyl alcohol + NAD+  Perillyl aldehyde + NADH + H+
    1.1.1.145
      R03176 3beta-Hydroxy-Delta5-steroid + NAD+  3-Oxo-Delta5-steroid + NADH + H+
      R01837 Dehydroepiandrosterone + NAD+  Androstenedione + NADH + H+
      R02216 Pregnenolone + NAD+  Progesterone + NADH + H+
      R02499 Testosterone + H+ + NADH  Androstenediol + NAD+
      R02840 Cortisol + H+ + NADH  11beta,17alpha,21-Trihydroxypregnenolone + NAD+
      R03327 17alpha-Hydroxypregnenolone + NAD+  17alpha-Hydroxyprogesterone + NADH + H+
      R04163 21-Hydroxypregnenolone + NAD+  11-Deoxycorticosterone + NADH + H+
      R04678 16alpha-Hydroxyandrost-4-ene-3,17-dione + H+ + NADH  16alpha-Hydroxydehydroepiandrosterone + NAD+
      R04849 11-Deoxycortisol + H+ + NADH  17alpha,21-Dihydroxypregnenolone + NAD+
      R09920 Cholesterol + NAD+  Cholest-4-en-3-one + NADH + H+
    1.1.1.146
      R03203 11beta-Hydroxysteroid + NADP+  11-Oxosteroid + NADPH + H+
      R02836 Cortisol + NADP+  Cortisone + NADPH + H+
      R03848 Corticosterone + NADP+  11-Dehydrocorticosterone + NADPH + H+
      R04758 11beta-Hydroxyandrost-4-ene-3,17-dione + NADP+  Adrenosterone + NADPH + H+
      R04840 Tetrahydrocorticosterone + NADP+  3alpha,21-Dihydroxy-5beta-pregnane-11,20-dione + NADPH + H+
      R09420 4-(N-Nitrosomethylamino)-1-(3-pyridyl)-1-butanone + NADPH + H+  4-(Methylnitrosamino)-1-(3-pyridyl)-1-butanol + NADP+
    1.1.1.147
      R03226 16alpha-Hydroxysteroid + NAD+  16-Oxosteroid + NADH + H+
      R03227 16alpha-Hydroxysteroid + NADP+  16-Oxosteroid + NADPH + H+
    1.1.1.148
      R02347 Estradiol-17alpha + NAD+  Estrone + NADH + H+
      R02349 Estradiol-17alpha + NADP+  Estrone + NADPH + H+
    1.1.1.149
      R03325 17alpha,20alpha-Dihydroxypregn-4-en-3-one + NADP+  17alpha-Hydroxyprogesterone + NADPH + H+
      R02207 20alpha-Hydroxy-4-pregnen-3-one + NAD+  Progesterone + NADH + H+
      R02209 20alpha-Hydroxy-4-pregnen-3-one + NADP+  Progesterone + NADPH + H+
      R08958 5alpha-Pregnan-20alpha-ol-3-one + NADP+  5alpha-Pregnane-3,20-dione + NADPH + H+
      R08959 5alpha-Pregnane-3alpha,20alpha-diol + NADP+  Allopregnanolone + NADPH + H+
    1.1.1.150
      R03043 Pregnan-21-ol + NAD+  Pregnan-21-al + NADH + H+
    1.1.1.151
      R03044 Pregnan-21-al + NADPH + H+  Pregnan-21-ol + NADP+
    1.1.1.152
      R04309 Etiocholanolone + NAD+  5beta-Androstane-3,17-dione + NADH + H+
    1.1.1.153
      R02975 7,8-Dihydrobiopterin + NADP+  Sepiapterin + NADPH + H+
      R08208 Tetrahydrobiopterin + 2 NADP+  6-Pyruvoyltetrahydropterin + 2 NADPH + 2 H+
      R01813 Tetrahydrobiopterin + NADP+  6-Lactoyl-5,6,7,8-tetrahydropterin + NADPH + H+
      R11762 6-Lactoyl-5,6,7,8-tetrahydropterin  6-(1'-Hydroxy-2'-oxopropyl)-tetrahydropterin
      R11763 6-(1'-Hydroxy-2'-oxopropyl)-tetrahydropterin + NADP+  6-Pyruvoyltetrahydropterin + NADPH + H+
    1.1.1.154
      R02935 (S)-Ureidoglycolate + NAD+  Oxalureate + NADH + H+
      R02936 (S)-Ureidoglycolate + NADP+  Oxalureate + NADPH + H+
    1.1.1.156
      R01039 Glycerol + NADP+  Glycerone + NADPH + H+
    1.1.1.157
      R01976 (S)-3-Hydroxybutanoyl-CoA + NADP+  Acetoacetyl-CoA + NADPH + H+
      R05576 3-Hydroxybutanoyl-CoA + NADP+  Acetoacetyl-CoA + NADPH + H+
      R06941 (3S)-3-Hydroxyadipyl-CoA + NAD+  3-Oxoadipyl-CoA + NADH + H+
    1.1.1.159
      R02792 Cholic acid + NAD+  7-Oxodeoxycholate + NADH + H+
    1.1.1.160
      R04623 (+/-)-5-[(tert-Butylamino)-2'-hydroxypropoxy]-1,2,3,4-tetrahydro-1-naphthol + NADP+  (+/-)-5-[(tert-Butylamino)-2'-hydroxypropoxy]-3,4-dihydro-1(2H)-naphthalenone + NADPH + H+
    1.1.1.162
      R08573 D-Threitol + NADP+  D-Erythrulose + NADPH + H+
    1.1.1.163
      R02553 Cyclopentanol + NAD+  Cyclopentanone + NADH + H+
      R02229 Cyclohexanone + NADH + H+  Cyclohexanol + NAD+
    1.1.1.164
      R02462 1-Hexadecanol + NAD+  Hexadecanal + NADH + H+
    1.1.1.165
      R03963 2-Butyne-1,4-diol + NAD+  4-Hydroxy-2-butynal + NADH + H+
    1.1.1.166
      R05315 (1S,3R,4S)-3,4-Dihydroxycyclohexane-1-carboxylate + NAD+  (1S,4S)-4-Hydroxy-3-oxocyclohexane-1-carboxylate + NADH + H+
    1.1.1.167
      R02969 Hydroxymalonate + NAD+  Oxomalonate + NADH + H+
    1.1.1.168
      R03155 (R)-Pantolactone + NADP+  Dihydro-4,4-dimethyl-2,3-furandione + NADPH + H+
    1.1.1.169
      R02472 (R)-Pantoate + NADP+  2-Dehydropantoate + NADPH + H+
    1.1.1.170
      R12366 3beta-Hydroxysteroid-4alpha-carboxylate + NAD+  3-Oxosteroid + NADH + CO2 + H+
      R12406 3beta-Hydroxysteroid-4alpha-carboxylate + NADP+  3-Oxosteroid + CO2 + NADPH + H+
      R04328 Lathosterol + CO2 + 4 H2O + 3 NADP+  Methostenol + 3 Oxygen + 3 NADPH + 3 H+
      R04483 3beta-Hydroxy-4beta-methyl-5alpha-cholest-7-ene-4alpha-carboxylate + NAD+  4alpha-Methyl-5alpha-cholest-7-en-3-one + CO2 + NADH + H+
      R07149 3beta-Hydroxy-4beta-methyl-5alpha-cholest-7-ene-4alpha-carboxylate + NADP+  4alpha-Methyl-5alpha-cholest-7-en-3-one + CO2 + NADPH + H+
      R07494 4alpha-Methylzymosterol-4-carboxylate + NADP+  3-Keto-4-methylzymosterol + NADPH + H+ + CO2
      R12404 4alpha-Carboxy-5alpha-cholesta-8,24-dien-3beta-ol + NADP+  Zymosterone + NADPH + H+ + CO2
    1.1.1.172
      R01932 2-Oxoadipate + NADH + H+  2-Hydroxyadipate + NAD+
    1.1.1.173
      R03942 L-Rhamnofuranose + NAD+  L-Rhamnono-1,4-lactone + NADH + H+
    1.1.1.174
      R03279 trans-1,2-Cyclohexanediol + NAD+  2-Hydroxycyclohexan-1-one + NADH + H+
      R03278 2-Hydroxycyclohexan-1-one + NAD+  Cyclohexane-1,2-dione + NADH + H+
      R06621 cis-1,2-Cyclohexanediol + NAD+  2-Hydroxycyclohexan-1-one + NADH
    1.1.1.175
      R01429 D-Xylose + NAD+  D-Xylonolactone + NADH + H+
    1.1.1.176
      R02793 Cholic acid + NADP+  3alpha,7alpha-Dihydroxy-12-oxo-5beta-cholanate + NADPH + H+
    1.1.1.177
      R00845 sn-Glycerol 3-phosphate + NADP+  D-Glyceraldehyde 3-phosphate + NADPH + H+
    1.1.1.178
      R04203 (2S,3S)-3-Hydroxy-2-methylbutanoyl-CoA + NAD+  2-Methylacetoacetyl-CoA + NADH + H+
    1.1.1.179
      R01430 D-Xylose + NADP+  D-Xylonolactone + NADPH + H+
    1.1.1.181
      R04263 7alpha-Hydroxycholesterol + NAD+  7alpha-Hydroxycholest-4-en-3-one + NADH + H+
      R04264 7alpha-Hydroxycholesterol + NADP+  7alpha-Hydroxycholest-4-en-3-one + NADPH + H+
      R08721 (24S)-Cholest-5-ene-3beta,7alpha,24-triol + NAD+  7alpha,24-Dihydroxy-4-cholesten-3-one + NADH + H+
      R08723 Cholest-5-ene-3beta,7alpha,25-triol + NAD+  7alpha,25-Dihydroxy-4-cholesten-3-one + NADH + H+
      R08724 7alpha,27-Dihydroxycholesterol + NAD+  7alpha,26-Dihydroxy-4-cholesten-3-one + NADH + H+
      R08728 3beta,7alpha-Dihydroxy-5-cholestenoate + NAD+  7alpha-Hydroxy-3-oxo-4-cholestenoate + NADH + H+
    1.1.1.183
      R03581 Geraniol + NADP+  Geranial + NADPH + H+
      R08083 Nerol + NADP+  cis-Citral + NADPH + H+
      R08084 beta-Citronellol + NADP+  (R)-(+)-Citronellal + NADPH + H+
      R08085 (-)-Citronellol + NADP+  (S)-(-)-Citronellal + NADPH + H+
    1.1.1.184
      R03557 Secondary alcohol + NADP+  Ketone + NADPH + H+
      R02581 Prostaglandin F2alpha + NADP+  Prostaglandin E2 + NADPH + H+
      R02975 7,8-Dihydrobiopterin + NADP+  Sepiapterin + NADPH + H+
      R04285 6-Lactoyl-5,6,7,8-tetrahydropterin + NADP+  6-Pyruvoyltetrahydropterin + NADPH + H+
      R09420 4-(N-Nitrosomethylamino)-1-(3-pyridyl)-1-butanone + NADPH + H+  4-(Methylnitrosamino)-1-(3-pyridyl)-1-butanol + NADP+
    1.1.1.185
      R03584 L-Glycol + NAD+  2-Hydroxycarbonyl compound + NADH + H+
      R03585 L-Glycol + NADP+  2-Hydroxycarbonyl compound + NADPH + H+
    1.1.1.186
      R07150 dTDP-galactose + 2 NADP+ + H2O  dTDP-D-galacturonate + 2 NADPH + 2 H+
      R03826 dTDP-galactose + H2O + 2 NAD+  dTDP-D-galacturonate + 2 NADH + 2 H+
    1.1.1.187
      R03396 GDP-6-deoxy-D-talose + NAD+  GDP-4-dehydro-6-deoxy-D-mannose + NADH + H+
      R03397 GDP-6-deoxy-D-mannose + NAD+  GDP-4-dehydro-6-deoxy-D-mannose + NADH + H+
      R03398 GDP-6-deoxy-D-talose + NADP+  GDP-4-dehydro-6-deoxy-D-mannose + NADPH + H+
      R03399 GDP-6-deoxy-D-mannose + NADP+  GDP-4-dehydro-6-deoxy-D-mannose + NADPH + H+
    1.1.1.188
      R02684 Prostaglandin F2alpha + NADP+  Prostaglandin D2 + NADPH + H+
      R02799 11-epi-Prostaglandin F2alpha + NADP+  Prostaglandin D2 + H+ + NADPH
    1.1.1.189
      R02581 Prostaglandin F2alpha + NADP+  Prostaglandin E2 + NADPH + H+
    1.1.1.190
      R02679 Indole-3-ethanol + NAD+  Indole-3-acetaldehyde + NADH + H+
    1.1.1.191
      R02680 Indole-3-ethanol + NADP+  Indole-3-acetaldehyde + NADPH + H+
    1.1.1.192
      R01998 Long-chain alcohol + H2O + 2 NAD+  Long-chain carboxylate + 2 NADH + 2 H+
      R02462 1-Hexadecanol + NAD+  Hexadecanal + NADH + H+
    1.1.1.193
      R03458 5-Amino-6-(5'-phospho-D-ribitylamino)uracil + NADP+  5-Amino-6-(5'-phosphoribosylamino)uracil + NADPH + H+
    1.1.1.194
      R02593 Coniferyl alcohol + NADP+  Coniferyl aldehyde + NADPH + H+
    1.1.1.195
      R03054 Cinnamaldehyde + NADPH + H+  Cinnamyl alcohol + NADP+
      R02593 Coniferyl alcohol + NADP+  Coniferyl aldehyde + NADPH + H+
      R03918 Sinapyl alcohol + NADP+  Sinapoyl aldehyde + NADPH + H+
      R06570 5-Hydroxyconiferaldehyde + NADPH + H+  5-Hydroxyconiferyl alcohol + NADP+
      R06571 Caffeic aldehyde + NADPH + H+  Caffeyl alcohol + NADP+
      R07437 4-Hydroxycinnamyl aldehyde + NADPH + H+  4-Coumaryl alcohol + NADP+
    1.1.1.196
      R02800 Prostaglandin D2 + NADP+  (5Z,13E)-9alpha-Hydroxy-11,15-dioxoprosta-5,13-dienoate + NADPH + H+
    1.1.1.197
      R04552 Alprostadil + NADP+  (13E)-11alpha-Hydroxy-9,15-dioxoprost-13-enoate + NADPH + H+
    1.1.1.198
      R02944 (+)-Borneol + NAD+  (+)-Camphor + NADH + H+
    1.1.1.199
      R07345 (-)-Usnic acid + NADH + H+  (6R)-2-Acetyl-6-(3-acetyl-2,4,6-trihydroxy-5-methylphenyl)-3-hydroxy-6-methyl-2,4-cyclohexadien-1-one + NAD+
    1.1.1.200

The hierarchy described above: Enzymatic Reactions
KEGG BRITE hierarchy br08201
